Possible Homo sapiens genes, matched automatically to the figure's text: NPR1

Caption: Early enzymatic steps in the JA biosynthesis pathway regulated by SIPK, WIPK and NPR1 after wounding and FAC elicitation. The perception of FACs and/or wounding by the leaf elicits signaling mechanisms that activate the release of 18:3 from membrane glycerolipids. This activation is mediated by SIPK and NPR1 in N. attenuata leaves most likely via the activation of glycerolipase A1 (GLA1). N. attenuata lipoxygenase 3 (LOX3) catalyzes the conversion of the free 18:3 into 13-OOH-18:3 which it is rapidly utilized for the synthesis of OPDA by allene oxide synthase (AOS) and allene oxide cyclase (AOC). WIPK-mediated mechanisms target the activation of OPDA biosynthesis via the regulation of AOS and/or AOC. EOT, 12,13-epoxy-18:3; OPDA, (9S,13S)-12-oxo-phytodienoic acid; JA, jasmonic acid.
Paper: Transduction of wound and herbivory signals in plastids. Gustavo Bonaventure, et al. Commun Integr Biol. 2010 Jul-Aug;3(4):313-317. PMC2928307, F2
Pathway figure: Early enzymatic steps in the JA biosynthesis pathway regulated by SIPK, WIPK and NPR1 after wounding and FAC elicitation
